Organism: Methanosarcina acetivorans (strain ATCC 35395 / DSM 2834 / JCM 12185 / C2A)

Member: Homocitrate synthase AksA, gene aksA (MA_3342), UniProt Q8TKQ6, EC 2.3.3.14, 2.3.3.-
  acetyl-CoA + 2-oxoglutarate + H2O => (2R)-homocitrate + CoA + H(+) [RHEA:12929]
  2-oxoadipate + acetyl-CoA + H2O => (R)-dihomocitrate + CoA + H(+) [RHEA:44924]
  2-oxoheptanedioate + acetyl-CoA + H2O => (R)-trihomocitrate + CoA + H(+) [RHEA:44928]
  Function: Catalyzes the condensation of alpha-ketoglutarate and acetyl-CoA to form (R)-homocitrate. Can also catalyze the condensation of alpha-ketoadipate with acetyl-CoA to form (R)-homo(2)citrate, and the condensation of alpha-ketopimelate with acetyl-CoA to form (R)-homo(3)citrate. These reactions are part of the biosynthesis pathway of coenzyme B and biotin.
  Evidence for the pathway: by similarity
Member: Probable methanogen homoaconitase large subunit, gene hacA (MA_3085), UniProt Q8TLF1, EC 4.2.1.114
  (2R)-homocitrate => (2R,3S)-homoisocitrate [RHEA:32303]
  (2R)-homocitrate => cis-homoaconitate + H2O [RHEA:26101]
  cis-homoaconitate + H2O => (2R,3S)-homoisocitrate [RHEA:15485]
  cis-(homo)2aconitate + H2O => (2R,3S)-iso(homo)2citrate [RHEA:68416]
  cis-(homo)3aconitate + H2O => (2R,3S)-iso(homo)3citrate [RHEA:68420]
  Evidence for the pathway: by similarity
Member: Methanogen homoaconitase small subunit 1, gene hacB1 (MA_3751), UniProt Q8TJM9, EC 4.2.1.114
  (2R)-homocitrate => (2R,3S)-homoisocitrate [RHEA:32303]
  (2R)-homocitrate => cis-homoaconitate + H2O [RHEA:26101]
  cis-homoaconitate + H2O => (2R,3S)-homoisocitrate [RHEA:15485]
  cis-(homo)2aconitate + H2O => (2R,3S)-iso(homo)2citrate [RHEA:68416]
  cis-(homo)3aconitate + H2O => (2R,3S)-iso(homo)3citrate [RHEA:68420]
  Function: Component of a hydro-lyase with broad substrate specificity for cis-unsaturated tricarboxylic acids. Catalyzes both the reversible dehydration of (R)-homocitrate ((R)-2-hydroxybutane-1,2,4-tricarboxylate) to produce cis-homoaconitate ((Z)-but-1-ene-1,2,4-tricarboxylate), and its hydration to homoisocitrate ((1R,2S)-1-hydroxybutane-1,2,4-tricarboxylate). Is also able to hydrate the analogous longer chain substrates cis-homo(2)-aconitate, cis-homo(3)-aconitate. These reactions are part of the biosynthesis pathway of coenzyme B.
  Evidence for the pathway: by similarity
Member: Methanogen homoaconitase small subunit 2, gene hacB2 (MA_1223), UniProt Q8TRF7, EC 4.2.1.114
  (2R)-homocitrate => (2R,3S)-homoisocitrate [RHEA:32303]
  (2R)-homocitrate => cis-homoaconitate + H2O [RHEA:26101]
  cis-homoaconitate + H2O => (2R,3S)-homoisocitrate [RHEA:15485]
  cis-(homo)2aconitate + H2O => (2R,3S)-iso(homo)2citrate [RHEA:68416]
  cis-(homo)3aconitate + H2O => (2R,3S)-iso(homo)3citrate [RHEA:68420]
  Evidence for the pathway: by similarity

Pathway: 2-oxosuberate biosynthesis (organic acid metabolism) in Methanosarcina acetivorans (strain ATCC 35395 / DSM 2834 / JCM 12185 / C2A).
